4-carboxybenzyl alcohol (cpd22108) in ModelSEED biochemistry

formula C8H7O3, charge -1, mass 152.0; SMILES O=C([O-])c1ccc(CO)cc1; InChIKey WWYFPDXEIFBNKE-UHFFFAOYSA-M

MetaCyc 4-CARBOXYBENZYL-ALCOHOL

Formed in:
- NADH + O2 + H+ + Toluate => H2O + NAD + 4-carboxybenzyl alcohol (rxn27277, EC 1.14.99.-)
Consumed in:
- NAD + 4-carboxybenzyl alcohol <=> NADH + H+ + 4-carboxybenzaldehyde (rxn19325, EC 1.1.1.-, 1.1.1.M5)